Nutsch2005_phototaxis_noncyc_repellent_dark (BioModels MODEL0403954746) (part 3 of 6)

Publication: PMID 17708428

A quantitative model of the switch cycle of an archaeal flagellar motor and its sensory control, Nutsch et al, Biophys. J. 2005 ( 16192281 ) and del Rosario et al, IET Syst. Biol. 2007 ( 17708428 ). This is the non-cyclic model for spontaneous simulations used in creating Figure 5C of del Rosario 2007. The value plotted in the figure is ks*A_43(t)/max(ks*A_43(t)), where ks is a model parameter. In the figure, the asymmetric model with 10% and 50% increase in parameter R_cw are compared with data for spontaneous, repellent and attractant stimuli.
There are 5 SBML models provided:
spontaneous simulations (all light parameters Iuv, Ibl and Ior are zero)
repellent dark (sensor via SRII but with Ibl = 0)
repellent light (sensor via SRII)
attractant dark (sensor via SRI but with Iuv=Ior=0)
attractant light (sensor via SRI)
The 5 SBML files are "symmetric" models since the parameters in the clockwise and counter-clockwise directions are equal. For the asymmetric simulations in Figure 5c, parameter R_cw must be increased 10% and 50%.
We provide the following Matlab code to plot figure 5c using the
Systems Biology Toolbox:
---- begining of Matlab code
myodeoptions = odeset('AbsTol', 1e-10, 'RelTol', 1e-8);
dark1 = linspace(0, 2, 1000);
lighton = linspace(2, 2+0.02, 100);
dark2 = linspace(2+0.02, 60, 1000);
%for spontaneous, no need to separate since all dark
tspan = [dark1,lighton(2:end),dark2(2:end)];
sbmodspont = SBmodel('Nutsch2005_phototaxis_noncyc_spont.xml');
sbmodrepdark = SBmodel('Nutsch2005_phototaxis_noncyc_rep_dark.xml');
sbmodreplight = SBmodel('Nutsch2005_phototaxis_noncyc_rep_light.xml');
sbmodattdark = SBmodel('Nutsch2005_phototaxis_noncyc_att_dark.xml');
sbmodattlight = SBmodel('Nutsch2005_phototaxis_noncyc_att_light.xml');
R_cw_nominal = SBparameters(sbmodspont, 'R_cw');
R_cw_10inc = R_cw_nominal + 0.1*R_cw_nominal;
R_cw_50inc = R_cw_nominal + 0.5*R_cw_nominal;
sbmodspont10 = SBparameters(sbmodspont, 'R_cw', R_cw_10inc);
sbmodspont50 = SBparameters(sbmodspont, 'R_cw', R_cw_50inc);
clear sbmodspont
sbmodrepdark10 = SBparameters(sbmodrepdark, 'R_cw', R_cw_10inc);
sbmodreplight10 = SBparameters(sbmodreplight, 'R_cw', R_cw_10inc);
sbmodrepdark50 = SBparameters(sbmodrepdark, 'R_cw', R_cw_50inc);
sbmodreplight50 = SBparameters(sbmodreplight, 'R_cw', R_cw_50inc);
clear sbmodrepdark sbmodreplight
sbmodattdark10 = SBparameters(sbmodattdark, 'R_cw', R_cw_10inc);
sbmodattlight10 = SBparameters(sbmodattlight, 'R_cw', R_cw_10inc);
sbmodattdark50 = SBparameters(sbmodattdark, 'R_cw', R_cw_50inc);
sbmodattlight50 = SBparameters(sbmodattlight, 'R_cw', R_cw_50inc);
clear sbmodattdark sbmodattlight
%Asymmetric Spontaneous Simulations, 10% increase in parameter R_cw
sboutput_spont_Rcw10 = SBsimulate(sbmodspont10, 'ode15s', tspan, [], myodeoptions);
%Asymmetric Spontaneous Simulations, 50% increase in parameter R_cw
sboutput_spont_Rcw50 = SBsimulate(sbmodspont50, 'ode15s', tspan, [], myodeoptions);
%Asymmetric Repellent Simulations, 10% increase in parameter R_cw
sboutput_rep_dark1_Rcw10 = SBsimulate(sbmodrepdark10, 'ode15s', dark1, [], myodeoptions);
initcondafterdark1 = sboutput_rep_dark1_Rcw10.statevalues(end,:);
sboutput_rep_light_Rcw10 = SBsimulate(sbmodreplight10, 'ode15s', lighton, initcondafterdark1, myodeoptions);
initcondafterlight = sboutput_rep_light_Rcw10.statevalues(end,:);
sboutput_rep_dark2_Rcw10 = SBsimulate(sbmodrepdark10, 'ode15s', dark2, initcondafterlight, myodeoptions);
%Asymmetric Repellent Simulations, 50% increase in parmaeter R_cw
sboutput_rep_dark1_Rcw50 = SBsimulate(sbmodrepdark50, 'ode15s', dark1, [], myodeoptions);
initcondafterdark1 = sboutput_rep_dark1_Rcw50.statevalues(end,:);
sboutput_rep_light_Rcw50 = SBsimulate(sbmodreplight50, 'ode15s', lighton, initcondafterdark1, myodeoptions);
initcondafterlight = sboutput_rep_light_Rcw50.statevalues(end,:);
sboutput_rep_dark2_Rcw50 = SBsimulate(sbmodrepdark50, 'ode15s', dark2, initcondafterlight, myodeoptions);
%Asymmetric Attractant Simulations, 10% increase in parameter R_cw
sboutput_att_dark1_Rcw10 = SBsimulate(sbmodattdark10, 'ode15s', dark1, [], myodeoptions);
initcondafterdark1 = sboutput_att_dark1_Rcw10.statevalues(end,:);
sboutput_att_light_Rcw10 = SBsimulate(sbmodattlight10, 'ode15s', lighton, initcondafterdark1, myodeoptions);
initcondafterlight = sboutput_att_light_Rcw10.statevalues(end,:);
sboutput_att_dark2_Rcw10 = SBsimulate(sbmodattdark10, 'ode15s', dark2, initcondafterlight, myodeoptions);
%Asymmetric Attractant Simulations, 50% increase in parameter R_cw
sboutput_att_dark1_Rcw50 = SBsimulate(sbmodattdark50, 'ode15s', dark1, [], myodeoptions);
initcondafterdark1 = sboutput_att_dark1_Rcw50.statevalues(end,:);
sboutput_att_light_Rcw50 = SBsimulate(sbmodattlight50, 'ode15s', lighton, initcondafterdark1, myodeoptions);
initcondafterlight = sboutput_att_light_Rcw50.statevalues(end,:);
sboutput_att_dark2_Rcw50 = SBsimulate(sbmodattdark50, 'ode15s', dark2, initcondafterlight, myodeoptions);
A44cwindex = stateindexSB(sbmodspont10, 'A_cw43');
A44ccwindex = stateindexSB(sbmodspont10, 'A_ccw43');
ks_cw = SBparameters(sbmodspont10, 'ks_cw');
ks_cc = SBparameters(sbmodspont10, 'ks_cc');
yfig5cspontRcw10 = (sboutput_spont_Rcw10.statevalues(:, A44cwindex)*ks_cw + sboutput_spont_Rcw10.statevalues(:, A44ccwindex)*ks_cc) / ...
max(sboutput_spont_Rcw10.statevalues(:, A44cwindex)*ks_cw + sboutput_spont_Rcw10.statevalues(:, A44ccwindex)*ks_cc);
yfig5cspontRcw50 = (sboutput_spont_Rcw50.statevalues(:, A44cwindex)*ks_cw + sboutput_spont_Rcw50.statevalues(:, A44ccwindex)*ks_cc) / ...
max(sboutput_spont_Rcw50.statevalues(:, A44cwindex)*ks_cw + sboutput_spont_Rcw50.statevalues(:, A44ccwindex)*ks_cc);
A44cwindex = stateindexSB(sbmodrepdark10, 'A_cw43');
A44ccwindex = stateindexSB(sbmodrepdark10, 'A_ccw43');
ks_cw = SBparameters(sbmodrepdark10, 'ks_cw');
ks_cc = SBparameters(sbmodrepdark10, 'ks_cc');
tfig5crepRcw10 = [sboutput_rep_dark1_Rcw10.time(:)', sboutput_rep_light_Rcw10.time(:)', sboutput_rep_dark2_Rcw10.time(:)'];
A44cwrepRcw10 = [sboutput_rep_dark1_Rcw10.statevalues(:, A44cwindex);
sboutput_rep_light_Rcw10.statevalues(:, A44cwindex);
sboutput_rep_dark2_Rcw10.statevalues(:, A44cwindex)];
A44ccwrepRcw10 = [sboutput_rep_dark1_Rcw10.statevalues(:, A44ccwindex);
sboutput_rep_light_Rcw10.statevalues(:, A44ccwindex);
sboutput_rep_dark2_Rcw10.statevalues(:, A44ccwindex)];
yfig5crepRcw10 = (A44cwrepRcw10*ks_cw + A44ccwrepRcw10*ks_cc) / ...
max(A44cwrepRcw10*ks_cw + A44ccwrepRcw10*ks_cc);
tfig5crepRcw50 = [sboutput_rep_dark1_Rcw50.time(:)', sboutput_rep_light_Rcw50.time(:)', sboutput_rep_dark2_Rcw50.time(:)'];
A44cwrepRcw50 = [sboutput_rep_dark1_Rcw50.statevalues(:, A44cwindex);
sboutput_rep_light_Rcw50.statevalues(:, A44cwindex);
sboutput_rep_dark2_Rcw50.statevalues(:, A44cwindex)];
A44ccwrepRcw50 = [sboutput_rep_dark1_Rcw50.statevalues(:, A44ccwindex);
sboutput_rep_light_Rcw50.statevalues(:, A44ccwindex);
sboutput_rep_dark2_Rcw50.statevalues(:, A44ccwindex)];
yfig5crepRcw50 = (A44cwrepRcw50*ks_cw + A44ccwrepRcw50*ks_cc) / ...
max(A44cwrepRcw50*ks_cw + A44ccwrepRcw50*ks_cc);
A44cwindex = stateindexSB(sbmodattdark10, 'A_cw43');
A44ccwindex = stateindexSB(sbmodattdark10, 'A_ccw43');
ks_cw = SBparameters(sbmodattdark10, 'ks_cw');
ks_cc = SBparameters(sbmodattdark10, 'ks_cc');
tfig5cattRcw10 = [sboutput_att_dark1_Rcw10.time(:)', sboutput_att_light_Rcw10.time(:)', sboutput_att_dark2_Rcw10.time(:)'];
A44cwattRcw10 = [sboutput_att_dark1_Rcw10.statevalues(:, A44cwindex);
sboutput_att_light_Rcw10.statevalues(:, A44cwindex);
sboutput_att_dark2_Rcw10.statevalues(:, A44cwindex)];
A44ccwattRcw10 = [sboutput_att_dark1_Rcw10.statevalues(:, A44ccwindex);
sboutput_att_light_Rcw10.statevalues(:, A44ccwindex);
sboutput_att_dark2_Rcw10.statevalues(:, A44ccwindex)];
yfig5cattRcw10 = (A44cwattRcw10*ks_cw + A44ccwattRcw10*ks_cc) / ...
max(A44cwattRcw10*ks_cw + A44ccwattRcw10*ks_cc);
tfig5cattRcw50 = [sboutput_att_dark1_Rcw50.time(:)', sboutput_att_light_Rcw50.time(:)', sboutput_att_dark2_Rcw50.time(:)'];
A44cwattRcw50 = [sboutput_att_dark1_Rcw50.statevalues(:, A44cwindex);
sboutput_att_light_Rcw50.statevalues(:, A44cwindex);
sboutput_att_dark2_Rcw50.statevalues(:, A44cwindex)];
A44ccwattRcw50 = [sboutput_att_dark1_Rcw50.statevalues(:, A44ccwindex);
sboutput_att_light_Rcw50.statevalues(:, A44ccwindex);
sboutput_att_dark2_Rcw50.statevalues(:, A44ccwindex)];
yfig5cattRcw50 = (A44cwattRcw50*ks_cw + A44ccwattRcw50*ks_cc) / ...
max(A44cwattRcw50*ks_cw + A44ccwattRcw50*ks_cc);
figure
plot(tfig5crepRcw10, yfig5crepRcw10, 'y', 'linewidth', 2)
hold on
plot(tfig5crepRcw50, yfig5crepRcw50, 'k')
legend('R_{cw} increased 10%', 'R_{cw} increased 50%')
plot(sboutput_spont_Rcw10.time, yfig5cspontRcw10, 'y', 'linewidth', 2)
plot(sboutput_spont_Rcw50.time, yfig5cspontRcw50, 'k')
plot(tfig5cattRcw10, yfig5cattRcw10, 'y', 'linewidth', 2)
plot(tfig5cattRcw50, yfig5cattRcw50, 'k')
grid on
myaxis = axis; axis([0 60 0 1.2])
text(1, 1.1, 'repellent'); text(10, 1.1, 'spontaneous'); text(25, 1.1, 'attractant')
xlabel('time, s'); y

248. R_ccw35toC_ccw35: R_ccw35 => C_ccw35
   rate = R_ccw35 * k10_cc * exp((-35) * R_cc)
   with k10_cc = 810000, R_cc = 0.6
249. R_cw36toC_cw36: R_cw36 => C_cw36
   rate = R_cw36 * k10_cw * exp((-36) * R_cw)
   with k10_cw = 810000, R_cw = 0.6
250. R_ccw36toC_ccw36: R_ccw36 => C_ccw36
   rate = R_ccw36 * k10_cc * exp((-36) * R_cc)
   with k10_cc = 810000, R_cc = 0.6
251. R_cw37toC_cw37: R_cw37 => C_cw37
   rate = R_cw37 * k10_cw * exp((-37) * R_cw)
   with k10_cw = 810000, R_cw = 0.6
252. R_ccw37toC_ccw37: R_ccw37 => C_ccw37
   rate = R_ccw37 * k10_cc * exp((-37) * R_cc)
   with k10_cc = 810000, R_cc = 0.6
253. R_cw38toC_cw38: R_cw38 => C_cw38
   rate = R_cw38 * k10_cw * exp((-38) * R_cw)
   with k10_cw = 810000, R_cw = 0.6
254. R_ccw38toC_ccw38: R_ccw38 => C_ccw38
   rate = R_ccw38 * k10_cc * exp((-38) * R_cc)
   with k10_cc = 810000, R_cc = 0.6
255. R_cw39toC_cw39: R_cw39 => C_cw39
   rate = R_cw39 * k10_cw * exp((-39) * R_cw)
   with k10_cw = 810000, R_cw = 0.6
256. R_ccw39toC_ccw39: R_ccw39 => C_ccw39
   rate = R_ccw39 * k10_cc * exp((-39) * R_cc)
   with k10_cc = 810000, R_cc = 0.6
257. R_cw40toC_cw40: R_cw40 => C_cw40
   rate = R_cw40 * k10_cw * exp((-40) * R_cw)
   with k10_cw = 810000, R_cw = 0.6
258. R_ccw40toC_ccw40: R_ccw40 => C_ccw40
   rate = R_ccw40 * k10_cc * exp((-40) * R_cc)
   with k10_cc = 810000, R_cc = 0.6
259. R_cw41toC_cw41: R_cw41 => C_cw41
   rate = R_cw41 * k10_cw * exp((-41) * R_cw)
   with k10_cw = 810000, R_cw = 0.6
260. R_ccw41toC_ccw41: R_ccw41 => C_ccw41
   rate = R_ccw41 * k10_cc * exp((-41) * R_cc)
   with k10_cc = 810000, R_cc = 0.6
261. R_cw42toC_cw42: R_cw42 => C_cw42
   rate = R_cw42 * k10_cw * exp((-42) * R_cw)
   with k10_cw = 810000, R_cw = 0.6
262. R_ccw42toC_ccw42: R_ccw42 => C_ccw42
   rate = R_ccw42 * k10_cc * exp((-42) * R_cc)
   with k10_cc = 810000, R_cc = 0.6
263. R_cw43toC_cw43: R_cw43 => C_cw43
   rate = R_cw43 * k10_cw * exp((-43) * R_cw)
   with k10_cw = 810000, R_cw = 0.6
264. R_ccw43toC_ccw43: R_ccw43 => C_ccw43
   rate = R_ccw43 * k10_cc * exp((-43) * R_cc)
   with k10_cc = 810000, R_cc = 0.6
265. R_cw44toC_cw44: R_cw44 => C_cw44
   rate = R_cw44 * k10_cw * exp((-44) * R_cw)
   with k10_cw = 810000, R_cw = 0.6
266. R_ccw44toC_ccw44: R_ccw44 => C_ccw44
   rate = R_ccw44 * k10_cc * exp((-44) * R_cc)
   with k10_cc = 810000, R_cc = 0.6
267. C_cw0ass: C_cw0 => C_cw1
   modifier: CheYP_cw (raises the rate)
   rate = CheYP_cw * C_cw0 * (44 - 0) * kassC_cw
   with kassC_cw = 0.1177
268. C_ccw0ass: C_ccw0 => C_ccw1
   modifier: CheYP_ccw (raises the rate)
   rate = CheYP_ccw * C_ccw0 * (44 - 0) * kassC_cc
   with kassC_cc = 0.1177
269. C_cw1ass: C_cw1 => C_cw2
   modifier: CheYP_cw (raises the rate)
   rate = CheYP_cw * C_cw1 * (44 - 1) * kassC_cw
   with kassC_cw = 0.1177
270. C_ccw1ass: C_ccw1 => C_ccw2
   modifier: CheYP_ccw (raises the rate)
   rate = CheYP_ccw * C_ccw1 * (44 - 1) * kassC_cc
   with kassC_cc = 0.1177
271. C_cw2ass: C_cw2 => C_cw3
   modifier: CheYP_cw (raises the rate)
   rate = CheYP_cw * C_cw2 * (44 - 2) * kassC_cw
   with kassC_cw = 0.1177
272. C_ccw2ass: C_ccw2 => C_ccw3
   modifier: CheYP_ccw (raises the rate)
   rate = CheYP_ccw * C_ccw2 * (44 - 2) * kassC_cc
   with kassC_cc = 0.1177
273. C_cw3ass: C_cw3 => C_cw4
   modifier: CheYP_cw (raises the rate)
   rate = CheYP_cw * C_cw3 * (44 - 3) * kassC_cw
   with kassC_cw = 0.1177
274. C_ccw3ass: C_ccw3 => C_ccw4
   modifier: CheYP_ccw (raises the rate)
   rate = CheYP_ccw * C_ccw3 * (44 - 3) * kassC_cc
   with kassC_cc = 0.1177
275. C_cw4ass: C_cw4 => C_cw5
   modifier: CheYP_cw (raises the rate)
   rate = CheYP_cw * C_cw4 * (44 - 4) * kassC_cw
   with kassC_cw = 0.1177
276. C_ccw4ass: C_ccw4 => C_ccw5
   modifier: CheYP_ccw (raises the rate)
   rate = CheYP_ccw * C_ccw4 * (44 - 4) * kassC_cc
   with kassC_cc = 0.1177
277. C_cw5ass: C_cw5 => C_cw6
   modifier: CheYP_cw (raises the rate)
   rate = CheYP_cw * C_cw5 * (44 - 5) * kassC_cw
   with kassC_cw = 0.1177
278. C_ccw5ass: C_ccw5 => C_ccw6
   modifier: CheYP_ccw (raises the rate)
   rate = CheYP_ccw * C_ccw5 * (44 - 5) * kassC_cc
   with kassC_cc = 0.1177
279. C_cw6ass: C_cw6 => C_cw7
   modifier: CheYP_cw (raises the rate)
   rate = CheYP_cw * C_cw6 * (44 - 6) * kassC_cw
   with kassC_cw = 0.1177
280. C_ccw6ass: C_ccw6 => C_ccw7
   modifier: CheYP_ccw (raises the rate)
   rate = CheYP_ccw * C_ccw6 * (44 - 6) * kassC_cc
   with kassC_cc = 0.1177
281. C_cw7ass: C_cw7 => C_cw8
   modifier: CheYP_cw (raises the rate)
   rate = CheYP_cw * C_cw7 * (44 - 7) * kassC_cw
   with kassC_cw = 0.1177
282. C_ccw7ass: C_ccw7 => C_ccw8
   modifier: CheYP_ccw (raises the rate)
   rate = CheYP_ccw * C_ccw7 * (44 - 7) * kassC_cc
   with kassC_cc = 0.1177
283. C_cw8ass: C_cw8 => C_cw9
   modifier: CheYP_cw (raises the rate)
   rate = CheYP_cw * C_cw8 * (44 - 8) * kassC_cw
   with kassC_cw = 0.1177
284. C_ccw8ass: C_ccw8 => C_ccw9
   modifier: CheYP_ccw (raises the rate)
   rate = CheYP_ccw * C_ccw8 * (44 - 8) * kassC_cc
   with kassC_cc = 0.1177
285. C_cw9ass: C_cw9 => C_cw10
   modifier: CheYP_cw (raises the rate)
   rate = CheYP_cw * C_cw9 * (44 - 9) * kassC_cw
   with kassC_cw = 0.1177
286. C_ccw9ass: C_ccw9 => C_ccw10
   modifier: CheYP_ccw (raises the rate)
   rate = CheYP_ccw * C_ccw9 * (44 - 9) * kassC_cc
   with kassC_cc = 0.1177
287. C_cw10ass: C_cw10 => C_cw11
   modifier: CheYP_cw (raises the rate)
   rate = CheYP_cw * C_cw10 * (44 - 10) * kassC_cw
   with kassC_cw = 0.1177
288. C_ccw10ass: C_ccw10 => C_ccw11
   modifier: CheYP_ccw (raises the rate)
   rate = CheYP_ccw * C_ccw10 * (44 - 10) * kassC_cc
   with kassC_cc = 0.1177
289. C_cw11ass: C_cw11 => C_cw12
   modifier: CheYP_cw (raises the rate)
   rate = CheYP_cw * C_cw11 * (44 - 11) * kassC_cw
   with kassC_cw = 0.1177
290. C_ccw11ass: C_ccw11 => C_ccw12
   modifier: CheYP_ccw (raises the rate)
   rate = CheYP_ccw * C_ccw11 * (44 - 11) * kassC_cc
   with kassC_cc = 0.1177
291. C_cw12ass: C_cw12 => C_cw13
   modifier: CheYP_cw (raises the rate)
   rate = CheYP_cw * C_cw12 * (44 - 12) * kassC_cw
   with kassC_cw = 0.1177
292. C_ccw12ass: C_ccw12 => C_ccw13
   modifier: CheYP_ccw (raises the rate)
   rate = CheYP_ccw * C_ccw12 * (44 - 12) * kassC_cc
   with kassC_cc = 0.1177
293. C_cw13ass: C_cw13 => C_cw14
   modifier: CheYP_cw (raises the rate)
   rate = CheYP_cw * C_cw13 * (44 - 13) * kassC_cw
   with kassC_cw = 0.1177
294. C_ccw13ass: C_ccw13 => C_ccw14
   modifier: CheYP_ccw (raises the rate)
   rate = CheYP_ccw * C_ccw13 * (44 - 13) * kassC_cc
   with kassC_cc = 0.1177
295. C_cw14ass: C_cw14 => C_cw15
   modifier: CheYP_cw (raises the rate)
   rate = CheYP_cw * C_cw14 * (44 - 14) * kassC_cw
   with kassC_cw = 0.1177
296. C_ccw14ass: C_ccw14 => C_ccw15
   modifier: CheYP_ccw (raises the rate)
   rate = CheYP_ccw * C_ccw14 * (44 - 14) * kassC_cc
   with kassC_cc = 0.1177
297. C_cw15ass: C_cw15 => C_cw16
   modifier: CheYP_cw (raises the rate)
   rate = CheYP_cw * C_cw15 * (44 - 15) * kassC_cw
   with kassC_cw = 0.1177
298. C_ccw15ass: C_ccw15 => C_ccw16
   modifier: CheYP_ccw (raises the rate)
   rate = CheYP_ccw * C_ccw15 * (44 - 15) * kassC_cc
   with kassC_cc = 0.1177
299. C_cw16ass: C_cw16 => C_cw17
   modifier: CheYP_cw (raises the rate)
   rate = CheYP_cw * C_cw16 * (44 - 16) * kassC_cw
   with kassC_cw = 0.1177
300. C_ccw16ass: C_ccw16 => C_ccw17
   modifier: CheYP_ccw (raises the rate)
   rate = CheYP_ccw * C_ccw16 * (44 - 16) * kassC_cc
   with kassC_cc = 0.1177
301. C_cw17ass: C_cw17 => C_cw18
   modifier: CheYP_cw (raises the rate)
   rate = CheYP_cw * C_cw17 * (44 - 17) * kassC_cw
   with kassC_cw = 0.1177
302. C_ccw17ass: C_ccw17 => C_ccw18
   modifier: CheYP_ccw (raises the rate)
   rate = CheYP_ccw * C_ccw17 * (44 - 17) * kassC_cc
   with kassC_cc = 0.1177
303. C_cw18ass: C_cw18 => C_cw19
   modifier: CheYP_cw (raises the rate)
   rate = CheYP_cw * C_cw18 * (44 - 18) * kassC_cw
   with kassC_cw = 0.1177
304. C_ccw18ass: C_ccw18 => C_ccw19
   modifier: CheYP_ccw (raises the rate)
   rate = CheYP_ccw * C_ccw18 * (44 - 18) * kassC_cc
   with kassC_cc = 0.1177
305. C_cw19ass: C_cw19 => C_cw20
   modifier: CheYP_cw (raises the rate)
   rate = CheYP_cw * C_cw19 * (44 - 19) * kassC_cw
   with kassC_cw = 0.1177
306. C_ccw19ass: C_ccw19 => C_ccw20
   modifier: CheYP_ccw (raises the rate)
   rate = CheYP_ccw * C_ccw19 * (44 - 19) * kassC_cc
   with kassC_cc = 0.1177
307. C_cw20ass: C_cw20 => C_cw21
   modifier: CheYP_cw (raises the rate)
   rate = CheYP_cw * C_cw20 * (44 - 20) * kassC_cw
   with kassC_cw = 0.1177
308. C_ccw20ass: C_ccw20 => C_ccw21
   modifier: CheYP_ccw (raises the rate)
   rate = CheYP_ccw * C_ccw20 * (44 - 20) * kassC_cc
   with kassC_cc = 0.1177
309. C_cw21ass: C_cw21 => C_cw22
   modifier: CheYP_cw (raises the rate)
   rate = CheYP_cw * C_cw21 * (44 - 21) * kassC_cw
   with kassC_cw = 0.1177
310. C_ccw21ass: C_ccw21 => C_ccw22
   modifier: CheYP_ccw (raises the rate)
   rate = CheYP_ccw * C_ccw21 * (44 - 21) * kassC_cc
   with kassC_cc = 0.1177
311. C_cw22ass: C_cw22 => C_cw23
   modifier: CheYP_cw (raises the rate)
   rate = CheYP_cw * C_cw22 * (44 - 22) * kassC_cw
   with kassC_cw = 0.1177
312. C_ccw22ass: C_ccw22 => C_ccw23
   modifier: CheYP_ccw (raises the rate)
   rate = CheYP_ccw * C_ccw22 * (44 - 22) * kassC_cc
   with kassC_cc = 0.1177
313. C_cw23ass: C_cw23 => C_cw24
   modifier: CheYP_cw (raises the rate)
   rate = CheYP_cw * C_cw23 * (44 - 23) * kassC_cw
   with kassC_cw = 0.1177
314. C_ccw23ass: C_ccw23 => C_ccw24
   modifier: CheYP_ccw (raises the rate)
   rate = CheYP_ccw * C_ccw23 * (44 - 23) * kassC_cc
   with kassC_cc = 0.1177
315. C_cw24ass: C_cw24 => C_cw25
   modifier: CheYP_cw (raises the rate)
   rate = CheYP_cw * C_cw24 * (44 - 24) * kassC_cw
   with kassC_cw = 0.1177
316. C_ccw24ass: C_ccw24 => C_ccw25
   modifier: CheYP_ccw (raises the rate)
   rate = CheYP_ccw * C_ccw24 * (44 - 24) * kassC_cc
   with kassC_cc = 0.1177
317. C_cw25ass: C_cw25 => C_cw26
   modifier: CheYP_cw (raises the rate)
   rate = CheYP_cw * C_cw25 * (44 - 25) * kassC_cw
   with kassC_cw = 0.1177
318. C_ccw25ass: C_ccw25 => C_ccw26
   modifier: CheYP_ccw (raises the rate)
   rate = CheYP_ccw * C_ccw25 * (44 - 25) * kassC_cc
   with kassC_cc = 0.1177
319. C_cw26ass: C_cw26 => C_cw27
   modifier: CheYP_cw (raises the rate)
   rate = CheYP_cw * C_cw26 * (44 - 26) * kassC_cw
   with kassC_cw = 0.1177
320. C_ccw26ass: C_ccw26 => C_ccw27
   modifier: CheYP_ccw (raises the rate)
   rate = CheYP_ccw * C_ccw26 * (44 - 26) * kassC_cc
   with kassC_cc = 0.1177
321. C_cw27ass: C_cw27 => C_cw28
   modifier: CheYP_cw (raises the rate)
   rate = CheYP_cw * C_cw27 * (44 - 27) * kassC_cw
   with kassC_cw = 0.1177
322. C_ccw27ass: C_ccw27 => C_ccw28
   modifier: CheYP_ccw (raises the rate)
   rate = CheYP_ccw * C_ccw27 * (44 - 27) * kassC_cc
   with kassC_cc = 0.1177
323. C_cw28ass: C_cw28 => C_cw29
   modifier: CheYP_cw (raises the rate)
   rate = CheYP_cw * C_cw28 * (44 - 28) * kassC_cw
   with kassC_cw = 0.1177
324. C_ccw28ass: C_ccw28 => C_ccw29
   modifier: CheYP_ccw (raises the rate)
   rate = CheYP_ccw * C_ccw28 * (44 - 28) * kassC_cc
   with kassC_cc = 0.1177
325. C_cw29ass: C_cw29 => C_cw30
   modifier: CheYP_cw (raises the rate)
   rate = CheYP_cw * C_cw29 * (44 - 29) * kassC_cw
   with kassC_cw = 0.1177
326. C_ccw29ass: C_ccw29 => C_ccw30
   modifier: CheYP_ccw (raises the rate)
   rate = CheYP_ccw * C_ccw29 * (44 - 29) * kassC_cc
   with kassC_cc = 0.1177
327. C_cw30ass: C_cw30 => C_cw31
   modifier: CheYP_cw (raises the rate)
   rate = CheYP_cw * C_cw30 * (44 - 30) * kassC_cw
   with kassC_cw = 0.1177
328. C_ccw30ass: C_ccw30 => C_ccw31
   modifier: CheYP_ccw (raises the rate)
   rate = CheYP_ccw * C_ccw30 * (44 - 30) * kassC_cc
   with kassC_cc = 0.1177
329. C_cw31ass: C_cw31 => C_cw32
   modifier: CheYP_cw (raises the rate)
   rate = CheYP_cw * C_cw31 * (44 - 31) * kassC_cw
   with kassC_cw = 0.1177
330. C_ccw31ass: C_ccw31 => C_ccw32
   modifier: CheYP_ccw (raises the rate)
   rate = CheYP_ccw * C_ccw31 * (44 - 31) * kassC_cc
   with kassC_cc = 0.1177
331. C_cw32ass: C_cw32 => C_cw33
   modifier: CheYP_cw (raises the rate)
   rate = CheYP_cw * C_cw32 * (44 - 32) * kassC_cw
   with kassC_cw = 0.1177
332. C_ccw32ass: C_ccw32 => C_ccw33
   modifier: CheYP_ccw (raises the rate)
   rate = CheYP_ccw * C_ccw32 * (44 - 32) * kassC_cc
   with kassC_cc = 0.1177
333. C_cw33ass: C_cw33 => C_cw34
   modifier: CheYP_cw (raises the rate)
   rate = CheYP_cw * C_cw33 * (44 - 33) * kassC_cw
   with kassC_cw = 0.1177
334. C_ccw33ass: C_ccw33 => C_ccw34
   modifier: CheYP_ccw (raises the rate)
   rate = CheYP_ccw * C_ccw33 * (44 - 33) * kassC_cc
   with kassC_cc = 0.1177
335. C_cw34ass: C_cw34 => C_cw35
   modifier: CheYP_cw (raises the rate)
   rate = CheYP_cw * C_cw34 * (44 - 34) * kassC_cw
   with kassC_cw = 0.1177
336. C_ccw34ass: C_ccw34 => C_ccw35
   modifier: CheYP_ccw (raises the rate)
   rate = CheYP_ccw * C_ccw34 * (44 - 34) * kassC_cc
   with kassC_cc = 0.1177
337. C_cw35ass: C_cw35 => C_cw36
   modifier: CheYP_cw (raises the rate)
   rate = CheYP_cw * C_cw35 * (44 - 35) * kassC_cw
   with kassC_cw = 0.1177
338. C_ccw35ass: C_ccw35 => C_ccw36
   modifier: CheYP_ccw (raises the rate)
   rate = CheYP_ccw * C_ccw35 * (44 - 35) * kassC_cc
   with kassC_cc = 0.1177
339. C_cw36ass: C_cw36 => C_cw37
   modifier: CheYP_cw (raises the rate)
   rate = CheYP_cw * C_cw36 * (44 - 36) * kassC_cw
   with kassC_cw = 0.1177
340. C_ccw36ass: C_ccw36 => C_ccw37
   modifier: CheYP_ccw (raises the rate)
   rate = CheYP_ccw * C_ccw36 * (44 - 36) * kassC_cc
   with kassC_cc = 0.1177
341. C_cw37ass: C_cw37 => C_cw38
   modifier: CheYP_cw (raises the rate)
   rate = CheYP_cw * C_cw37 * (44 - 37) * kassC_cw
   with kassC_cw = 0.1177
342. C_ccw37ass: C_ccw37 => C_ccw38
   modifier: CheYP_ccw (raises the rate)
   rate = CheYP_ccw * C_ccw37 * (44 - 37) * kassC_cc
   with kassC_cc = 0.1177
343. C_cw38ass: C_cw38 => C_cw39
   modifier: CheYP_cw (raises the rate)
   rate = CheYP_cw * C_cw38 * (44 - 38) * kassC_cw
   with kassC_cw = 0.1177
344. C_ccw38ass: C_ccw38 => C_ccw39
   modifier: CheYP_ccw (raises the rate)
   rate = CheYP_ccw * C_ccw38 * (44 - 38) * kassC_cc
   with kassC_cc = 0.1177
345. C_cw39ass: C_cw39 => C_cw40
   modifier: CheYP_cw (raises the rate)
   rate = CheYP_cw * C_cw39 * (44 - 39) * kassC_cw
   with kassC_cw = 0.1177
346. C_ccw39ass: C_ccw39 => C_ccw40
   modifier: CheYP_ccw (raises the rate)
   rate = CheYP_ccw * C_ccw39 * (44 - 39) * kassC_cc
   with kassC_cc = 0.1177
347. C_cw40ass: C_cw40 => C_cw41
   modifier: CheYP_cw (raises the rate)
   rate = CheYP_cw * C_cw40 * (44 - 40) * kassC_cw
   with kassC_cw = 0.1177
348. C_ccw40ass: C_ccw40 => C_ccw41
   modifier: CheYP_ccw (raises the rate)
   rate = CheYP_ccw * C_ccw40 * (44 - 40) * kassC_cc
   with kassC_cc = 0.1177
349. C_cw41ass: C_cw41 => C_cw42
   modifier: CheYP_cw (raises the rate)
   rate = CheYP_cw * C_cw41 * (44 - 41) * kassC_cw
   with kassC_cw = 0.1177
350. C_ccw41ass: C_ccw41 => C_ccw42
   modifier: CheYP_ccw (raises the rate)
   rate = CheYP_ccw * C_ccw41 * (44 - 41) * kassC_cc
   with kassC_cc = 0.1177
351. C_cw42ass: C_cw42 => C_cw43
   modifier: CheYP_cw (raises the rate)
   rate = CheYP_cw * C_cw42 * (44 - 42) * kassC_cw
   with kassC_cw = 0.1177
352. C_ccw42ass: C_ccw42 => C_ccw43
   modifier: CheYP_ccw (raises the rate)
   rate = CheYP_ccw * C_ccw42 * (44 - 42) * kassC_cc
   with kassC_cc = 0.1177
353. C_cw43ass: C_cw43 => C_cw44
   modifier: CheYP_cw (raises the rate)
   rate = CheYP_cw * C_cw43 * (44 - 43) * kassC_cw
   with kassC_cw = 0.1177
354. C_ccw43ass: C_ccw43 => C_ccw44
   modifier: CheYP_ccw (raises the rate)
   rate = CheYP_ccw * C_ccw43 * (44 - 43) * kassC_cc
   with kassC_cc = 0.1177
355. C_cw1diss: C_cw1 => C_cw0
   rate = C_cw1 * 1 * kdissC_cw
   with kdissC_cw = 0.03338
356. C_ccw1diss: C_ccw1 => C_ccw0
   rate = C_ccw1 * 1 * kdissC_cc
   with kdissC_cc = 0.03338
357. C_cw2diss: C_cw2 => C_cw1
   rate = C_cw2 * 2 * kdissC_cw
   with kdissC_cw = 0.03338
358. C_ccw2diss: C_ccw2 => C_ccw1
   rate = C_ccw2 * 2 * kdissC_cc
   with kdissC_cc = 0.03338
359. C_cw3diss: C_cw3 => C_cw2
   rate = C_cw3 * 3 * kdissC_cw
   with kdissC_cw = 0.03338
360. C_ccw3diss: C_ccw3 => C_ccw2
   rate = C_ccw3 * 3 * kdissC_cc
   with kdissC_cc = 0.03338
361. C_cw4diss: C_cw4 => C_cw3
   rate = C_cw4 * 4 * kdissC_cw
   with kdissC_cw = 0.03338
362. C_ccw4diss: C_ccw4 => C_ccw3
   rate = C_ccw4 * 4 * kdissC_cc
   with kdissC_cc = 0.03338
363. C_cw5diss: C_cw5 => C_cw4
   rate = C_cw5 * 5 * kdissC_cw
   with kdissC_cw = 0.03338
364. C_ccw5diss: C_ccw5 => C_ccw4
   rate = C_ccw5 * 5 * kdissC_cc
   with kdissC_cc = 0.03338
365. C_cw6diss: C_cw6 => C_cw5
   rate = C_cw6 * 6 * kdissC_cw
   with kdissC_cw = 0.03338
366. C_ccw6diss: C_ccw6 => C_ccw5
   rate = C_ccw6 * 6 * kdissC_cc
   with kdissC_cc = 0.03338
367. C_cw7diss: C_cw7 => C_cw6
   rate = C_cw7 * 7 * kdissC_cw
   with kdissC_cw = 0.03338
368. C_ccw7diss: C_ccw7 => C_ccw6
   rate = C_ccw7 * 7 * kdissC_cc
   with kdissC_cc = 0.03338
369. C_cw8diss: C_cw8 => C_cw7
   rate = C_cw8 * 8 * kdissC_cw
   with kdissC_cw = 0.03338
370. C_ccw8diss: C_ccw8 => C_ccw7
   rate = C_ccw8 * 8 * kdissC_cc
   with kdissC_cc = 0.03338
371. C_cw9diss: C_cw9 => C_cw8
   rate = C_cw9 * 9 * kdissC_cw
   with kdissC_cw = 0.03338
372. C_ccw9diss: C_ccw9 => C_ccw8
   rate = C_ccw9 * 9 * kdissC_cc
   with kdissC_cc = 0.03338
373. C_cw10diss: C_cw10 => C_cw9
   rate = C_cw10 * 10 * kdissC_cw
   with kdissC_cw = 0.03338
374. C_ccw10diss: C_ccw10 => C_ccw9
   rate = C_ccw10 * 10 * kdissC_cc
   with kdissC_cc = 0.03338
375. C_cw11diss: C_cw11 => C_cw10
   rate = C_cw11 * 11 * kdissC_cw
   with kdissC_cw = 0.03338
376. C_ccw11diss: C_ccw11 => C_ccw10
   rate = C_ccw11 * 11 * kdissC_cc
   with kdissC_cc = 0.03338
377. C_cw12diss: C_cw12 => C_cw11
   rate = C_cw12 * 12 * kdissC_cw
   with kdissC_cw = 0.03338
378. C_ccw12diss: C_ccw12 => C_ccw11
   rate = C_ccw12 * 12 * kdissC_cc
   with kdissC_cc = 0.03338
379. C_cw13diss: C_cw13 => C_cw12
   rate = C_cw13 * 13 * kdissC_cw
   with kdissC_cw = 0.03338
380. C_ccw13diss: C_ccw13 => C_ccw12
   rate = C_ccw13 * 13 * kdissC_cc
   with kdissC_cc = 0.03338
381. C_cw14diss: C_cw14 => C_cw13
   rate = C_cw14 * 14 * kdissC_cw
   with kdissC_cw = 0.03338
382. C_ccw14diss: C_ccw14 => C_ccw13
   rate = C_ccw14 * 14 * kdissC_cc
   with kdissC_cc = 0.03338
383. C_cw15diss: C_cw15 => C_cw14
   rate = C_cw15 * 15 * kdissC_cw
   with kdissC_cw = 0.03338
384. C_ccw15diss: C_ccw15 => C_ccw14
   rate = C_ccw15 * 15 * kdissC_cc
   with kdissC_cc = 0.03338
385. C_cw16diss: C_cw16 => C_cw15
   rate = C_cw16 * 16 * kdissC_cw
   with kdissC_cw = 0.03338
386. C_ccw16diss: C_ccw16 => C_ccw15
   rate = C_ccw16 * 16 * kdissC_cc
   with kdissC_cc = 0.03338
387. C_cw17diss: C_cw17 => C_cw16
   rate = C_cw17 * 17 * kdissC_cw
   with kdissC_cw = 0.03338
388. C_ccw17diss: C_ccw17 => C_ccw16
   rate = C_ccw17 * 17 * kdissC_cc
   with kdissC_cc = 0.03338
389. C_cw18diss: C_cw18 => C_cw17
   rate = C_cw18 * 18 * kdissC_cw
   with kdissC_cw = 0.03338
390. C_ccw18diss: C_ccw18 => C_ccw17
   rate = C_ccw18 * 18 * kdissC_cc
   with kdissC_cc = 0.03338
391. C_cw19diss: C_cw19 => C_cw18
   rate = C_cw19 * 19 * kdissC_cw
   with kdissC_cw = 0.03338
392. C_ccw19diss: C_ccw19 => C_ccw18
   rate = C_ccw19 * 19 * kdissC_cc
   with kdissC_cc = 0.03338
393. C_cw20diss: C_cw20 => C_cw19
   rate = C_cw20 * 20 * kdissC_cw
   with kdissC_cw = 0.03338